Defective B3GALTL causes PpS

Organism: Homo sapiens
Source: Reactome R-HSA-5083635

Human beta-1,3-glucosyltransferase like protein (B3GALTL, HGNC Approved Gene Symbol: B3GLCT; MIM:610308; CAZy family GT31), localised on the ER membrane, glucosylates O-fucosylated proteins. The resultant glc-beta-1,3-fuc disaccharide modification on thrombospondin type 1 repeat (TSR1) domain-containing proteins is thought to assist in the secretion of many of these proteins from the ER lumen, and mediate an ER quality-control mechanism of folded TSRs (Vasudevan et al. 2015). Defects in B3GALTL can cause Peters plus syndrome (PpS; MIM:261540), an autosomal recessive disorder characterised by anterior eye chamber defects, short stature, delay in growth and mental developmental and cleft lip and/or palate (Heinonen & Maki 2009).
Evidence (PubMed): 25544610, 18720094

Parent pathway: Diseases associated with O-glycosylation of proteins

Steps:

Reaction 1: Defective B3GALTL does not transfer glucose to O-fucosyl-proteins
Failed reaction: it does not take place, and no products form. Normal inputs: O-fuc-proteins + UDP-Glc
Compartment: endoplasmic reticulum lumen
Defective catalyst: B3GALTL G393E (B3GLCT) [endoplasmic reticulum membrane], lacking its normal glycosyltransferase activity (EC 2.4)
Human beta-1,3-glucosyltransferase-like protein (B3GALTL, HGNC Approved Gene Symbol: B3GLCT; MIM:610308; CAZy family GT31), localised on the ER membrane, glucosylates O-fucosylated proteins. The resultant glc-beta-1,3-fuc disaccharide modification on thrombospondin type 1 repeat (TSR1) domain-containing proteins is thought to assist in the secretion of many of these proteins from the ER lumen, and mediate an ER quality-control mechanism of folded TSRs (Vasudevan et al. 2015). Defects in B3GALTL can cause Peters plus syndrome (PpS; MIM:261540), an autosomal recessive disorder characterised by anterior eye chamber defects, short stature, delay in growth and mental developmental and cleft lip and/or palate (Heinonen & Maki 2009). More than 10 mutations in B3GALTL causing PsP are known (Weh et al. 2014) including the missense mutation G393E (Dassie Ajdid et al. 2009).
Where:
  O-fuc-proteins = any of O-fuc-ADAMTS13, O-fuc-ADAMTSL1, O-fuc-ADAMTSL4, O-fuc-ADAMTS5, O-fuc-ADAMTS7, O-fuc-THBS1, O-fuc-SPON1, O-fuc-CFP, O-fuc-ADAMTS10, O-fuc-ADAMTS12, O-fuc-ADAMTS15, O-fuc-ADAMTS17, O-fuc-ADAMTS19, O-fuc-ADAMTS20, O-fuc-ADAMTS6, O-fuc-ADAMTSL2, O-fuc-ADAMTSL3, O-fuc-ADAMTSL5, O-fuc-SBSPON, O-fuc-SEMA5B(1-1151), O-fuc-SPON2, O-fuc-SSPO (SSPOP), O-fuc-THSD1, O-fuc-THSD4, O-fuc-THSD7A, O-fuc-THSD7B, O-fuc-ADAMTS1, O-fuc-ADAMTS14, O-fuc-ADAMTS16, O-fuc-ADAMTS18, O-fuc-ADAMTS2, O-fuc-ADAMTS3, O-fuc-ADAMTS4, O-fuc-ADAMTS8, O-fuc-ADAMTS9, O-fuc-SEMA5A, O-fuc-THBS2
  O-fuc-ADAMTS13: with O-fucosyl-L-serine
  O-fuc-ADAMTSL1: with O-fucosyl-L-serine
  O-fuc-ADAMTSL4: with O-fucosyl-L-serine
  O-fuc-ADAMTS5: with O-fucosyl-L-serine
  O-fuc-ADAMTS7: with O-fucosyl-L-serine
  O-fuc-THBS1: with O-fucosyl-L-serine
  O-fuc-SPON1: with O-fucosyl-L-serine
  O-fuc-CFP: with O-fucosyl-L-serine
  O-fuc-ADAMTS10: with O-fucosyl-L-serine
  O-fuc-ADAMTS12: with O-fucosyl-L-serine
  O-fuc-ADAMTS15: with O-fucosyl-L-serine
  O-fuc-ADAMTS17: with O-fucosyl-L-serine
  O-fuc-ADAMTS19: with O-fucosyl-L-serine
  O-fuc-ADAMTS20: with O-fucosyl-L-serine
  O-fuc-ADAMTS6: with O-fucosyl-L-serine
  O-fuc-ADAMTSL2: with O-fucosyl-L-serine
  O-fuc-ADAMTSL3: with O-fucosyl-L-serine
  O-fuc-ADAMTSL5: with O-fucosyl-L-serine
  O-fuc-SBSPON: with O-fucosyl-L-serine
  O-fuc-SEMA5B(1-1151): with O-fucosyl-L-serine
  O-fuc-SPON2: with O-fucosyl-L-serine
  O-fuc-SSPO (SSPOP): with O-fucosyl-L-serine
  O-fuc-THSD1: with O-fucosyl-L-serine
  O-fuc-THSD4: with O-fucosyl-L-serine
  O-fuc-THSD7A: with O-fucosyl-L-serine
  O-fuc-THSD7B: with O-fucosyl-L-serine
  O-fuc-ADAMTS1: with O-fucosyl-L-serine
  O-fuc-ADAMTS14: with O-fucosyl-L-serine
  O-fuc-ADAMTS16: with O-fucosyl-L-serine
  O-fuc-ADAMTS18: with O-fucosyl-L-serine
  O-fuc-ADAMTS2: with O-fucosyl-L-serine
  O-fuc-ADAMTS3: with O-fucosyl-L-serine
  O-fuc-ADAMTS4: with O-fucosyl-L-serine
  O-fuc-ADAMTS8: with O-fucosyl-L-serine
  O-fuc-ADAMTS9: with O-fucosyl-L-serine
  O-fuc-SEMA5A: with O-fucosyl-L-serine
  O-fuc-THBS2: with O-fucosyl-L-serine
  UDP-Glc = UDP-alpha-D-glucose(2-)
Evidence (PubMed): 25544610, 19796186, 18720094, 23889335

Members (38): ADAMTS1, ADAMTS10, ADAMTS12, ADAMTS13, ADAMTS14, ADAMTS15, ADAMTS16, ADAMTS17, ADAMTS18, ADAMTS19, ADAMTS2, ADAMTS20, ADAMTS3, ADAMTS4, ADAMTS5, ADAMTS6, ADAMTS7, ADAMTS8, ADAMTS9, ADAMTSL1, ADAMTSL2, ADAMTSL3, ADAMTSL4, ADAMTSL5, B3GLCT, CFP, SBSPON, SEMA5A, SEMA5B, SPON1, SPON2, SSPOP, THBS1, THBS2, THSD1, THSD4, THSD7A, THSD7B